# 3alpha,7alpha,12alpha-Trihydroxy-5beta-cholestanoate
KEGG compound C04722
Also called: 3alpha,7alpha,12alpha-Trihydroxy-5beta-cholestan-26-oate; 3alpha,7alpha,12alpha-Trihydroxy-5beta-cholestanate

## Properties
Formula: C27H46O5
Exact mass: 450.3345
Mol weight: 450.65

## Reactions
3alpha,7alpha,12alpha-Trihydroxy-5beta-cholestan-26-al + NAD+ + H2O <=> 3alpha,7alpha,12alpha-Trihydroxy-5beta-cholestanoate + NADH + H+ (R03506)
ATP + 3alpha,7alpha,12alpha-Trihydroxy-5beta-cholestanoate + CoA <=> AMP + Diphosphate + 3alpha,7alpha,12alpha-Trihydroxy-5beta-cholestanoyl-CoA (R04580, EC 6.2.1.7)
3alpha,7alpha,12alpha-Trihydroxy-5beta-cholestanoate + ATP + CoA <=> (25R)-3alpha,7alpha,12alpha-Trihydroxy-5beta-cholestan-26-oyl-CoA + AMP + Diphosphate (R08733, EC 6.2.1.7)
3alpha,7alpha,12alpha-Trihydroxy-5beta-cholestan-26-al + Oxygen + 2 H+ + 2 Reduced adrenal ferredoxin <=> 3alpha,7alpha,12alpha-Trihydroxy-5beta-cholestanoate + H2O + 2 Oxidized adrenal ferredoxin (R08761, EC 1.14.15.15)
3alpha,7alpha,12alpha-Trihydroxy-5beta-cholestane + 6 Reduced adrenal ferredoxin + 6 H+ + 3 Oxygen <=> 3alpha,7alpha,12alpha-Trihydroxy-5beta-cholestanoate + 6 Oxidized adrenal ferredoxin + 4 H2O (R11142, EC 1.14.15.15)

## Pathways
Primary bile acid biosynthesis (map00120)
Metabolic pathways (map01100)

## Modules
Bile acid biosynthesis, cholesterol => cholate/chenodeoxycholate (M00104)

## Classification
Lipids > ST  Sterol lipids > ST04 Bile acids and derivatives > ST0403 C27 bile acids, alcohols, and derivatives

## Cross-references
CAS: 547-98-8
PubChem: 7294
ChEBI: 18402 85674
LIPIDMAPS: LMST04030001
J-GLOBAL: J40.090D
